Reaction: NADH (MNXM10) + D-Tagaturonate (MNXM728349) = D-altronate (MNXM2011) + NAD(+) (MNXM8)
Mass and charge balanced.
Compounds:
- NADH (MNXM10; chebi:57945), C21H27N7O14P2, charge -2, SMILES NC(=O)C1=CN([C@@H]2O[C@H](COP(=O)([O-])OP(=O)([O-])OC[C@H]3O[C@@H](N4C=NC5=C4N=CN=C5N)[C@H](O)[C@@H]3O)[C@@H](O)[C@H]2O)C=CC1
- D-Tagaturonate (MNXM728349; keggC:C00558), C6H10O7, charge 0, SMILES O=C(O)[C@H]1OC(O)(CO)[C@@H](O)[C@H]1O
- D-altronate (MNXM2011; chebi:17360), C6H11O7, charge -1, SMILES O=C([O-])[C@@H](O)[C@H](O)[C@H](O)[C@H](O)CO
- NAD(+) (MNXM8; chebi:57540), C21H26N7O14P2, charge -1, SMILES NC(=O)C1=CC=C[N+]([C@@H]2O[C@H](COP(=O)([O-])OP(=O)([O-])OC[C@H]3O[C@@H](N4C=NC5=C4N=CN=C5N)[C@H](O)[C@@H]3O)[C@@H](O)[C@H]2O)=C1

The same reaction in each source database:
- BiGG: H+ + Nicotinamide adenine dinucleotide - reduced + D-Tagaturonate = D-Altronate + Nicotinamide adenine dinucleotide
- KEGG: D-Altronate + NAD+ <=> D-Tagaturonate + NADH + H+

Names: Tagaturonate reductase; D-altronate:NAD+ 3-oxidoreductase; tagaturonate reductase
EC numbers: 1.1.1.58 (tagaturonate reductase)
Source identifiers: BiGG TAGURr, KEGG R02555
MetaNetX MNXR146499
